Pathway figure: ceRNA regulatory network associated with the MAPK signaling pathway
Paper: Identification of biomarkers associated with the recurrence of osteosarcoma using ceRNA regulatory network analysis. Shanyong Zhang, et al. Int J Mol Med. 2019 Apr;43(4):1723-1733. PMC6414158, F4
Candidate Homo sapiens genes, from OCR of the figure and alias matching: SNHG1, LINC00323, ATF2, RAP1B, PPM1B

Caption: ceRNA regulatory network associated with the MAPK signaling pathway. Two miRNAs (hsa-miR-124 and hsa-miR-7) and three lncRNAs (LINC00028, LINC00323, and SNHG1) could regulate three mRNAs (RAP1B, ATF2 and PPM1B) that participate in the MAPK signaling pathway. lncRNA, long non-coding RNA; miRNA/miR, microRNA; ceRNA, competing endogenous RNA; LINC, long intergenic non-protein coding RNA; SNHG1, small nucleolar RNA host gene 1; RAP1B, Ras-related protein Rap-1b; ATF2, activating transcription factor 2; PPM1B, protein phosphatase Mg2+/Mn2+ dependent 1B; MAPK, mitogen-activated protein kinase.
